Ortholog: MFS transporter, putative signal transducer
KEGG ortholog K05373
Symbol: ybtX, irp8

Functional classification
  KEGG Orthology (KO) > Brite Hierarchies > Protein families: signaling and cellular processes > Transporters
  Transporters > Major facilitator superfamily (MFS) > Unknown transporters > Others

Cross-references
  COG: COG0477
  TC: 2.A.1
